# FAM3D
Organism: Homo sapiens
Protein name: Protein FAM3D

Receptors in cell-cell communication lists:
- FPR1 (N-formyl peptide receptor 1): listed by ConnectomeDB2025, LIANA consensus, NicheNet v2, connectomeDB2020; secreted ligand; PMID 29853563
- FPR2 (N-formyl peptide receptor 2): listed by ConnectomeDB2025, LIANA consensus, NicheNet v2, connectomeDB2020; secreted ligand; PMID 29853563
- PKD2 (Polycystin-2): listed by NicheNet v1; predicted